1-(4'-Hydroxyphenyl)ethanol (cpd09489) in ModelSEED biochemistry

formula C8H10O2, charge 0, mass 138.0; SMILES CC(O)c1ccc(O)cc1; InChIKey PMRFBLQVGJNGLU-UHFFFAOYSA-N

Synonyms: 4-(1-Hydroxyethyl)phenol; 4-Hydroxy-alpha-methyl-benzenemethanol

KEGG C13638

Formed in:
- NADPH + O2 + H+ + p-Ethylphenol => H2O + NADP + 1-(4'-Hydroxyphenyl)ethanol (rxn04699, EC 1.14.13.-)
Consumed in:
- NAD + 1-(4'-Hydroxyphenyl)ethanol <=> NADH + H+ + 4'-Hydroxyacetophenone (rxn04700, EC 1.1.1.-)